Olfr201 (MGI:MGI:3030035)
Organism: Mus musculus
Type: Gene Ontology causal activity model

Annotated activities:
- Or5ac19 acts causally upstream of or within G protein-coupled receptor signaling pathway [sequence alignment: PMID 14611657]
- Or5ac19 acts causally upstream of or within sensory perception of smell [sequence alignment: PMID 14611657]
- Or5ac19 has olfactory receptor activity [sequence alignment: PMID 14611657]
Other statements:
- Or5ac19 (located in membrane) [sequence alignment: PMID 14611657]